Organism: not recorded
EC: 2.4.2.19
Copies in the complex: 6

## Reactions catalysed
Quinolinic acid + Phosphoribosyl pyrophosphate => nicotinate β-D-ribonucleotide + Pyrophosphate + Carbon dioxide

## Function
Involved in the catabolism of quinolinic acid (QA).

Enzyme or complex: Quinolinic acid phosphoribosyltransferase (Nicotinate-nucleotide pyrophosphorylase [carboxylating], qprt, UniProt Q6AZR1)